Ortholog: hypermethylated in cancer protein
KEGG ortholog K24384
Symbol: HIC

Functional classification
* KEGG Orthology (KO) > Brite Hierarchies > Protein families: genetic information processing > Transcription factors
* Transcription factors > Eukaryotic type > Zinc finger > Cys2His2 BTB-ZF factors

Genes in model organisms
* Homo sapiens (human): HIC2, HIC1
* Mus musculus (house mouse): Hic1, Hic2
* Rattus norvegicus (rat): Hic2, Hic1
* Danio rerio (zebrafish): hic2, hic1

References
* Mondal AM et al. Identification and functional characterization of a novel unspliced transcript variant of HIC-1 in human cancer cells exposed to adverse growth conditions. Cancer Res 66:10466-77 (2006) doi:10.1158/0008-5472.CAN-06-0352
* Deltour S et al. Characterization of HRG22, a human homologue of the putative tumor suppressor gene HIC1. Biochem Biophys Res Commun 287:427-34 (2001) doi:10.1006/bbrc.2001.5624
